MNXR170122: reaction in the MetaNetX namespace

Reaction: sn-glycerol 3-phosphocholine + H(+) + (15S)-hydroxy-(5Z,8Z,11Z,13E)-eicosatetraenoate = 2-[(15S)-hydroxy-(5Z,8Z,11Z,13E)-eicosatetraenoyl]-sn-glycero-3-phosphocholine + H2O
Mass and charge balanced.
Compounds:
- sn-glycerol 3-phosphocholine (MNXM1369256; chebi:16870), C8H20NO6P, charge 0, SMILES C[N+](C)(C)CCOP(=O)([O-])OC[C@H](O)CO
- H(+) (MNXM1; mnx:PROTON), H, charge 1, SMILES [H+]
- (15S)-hydroxy-(5Z,8Z,11Z,13E)-eicosatetraenoate (MNXM2059; chebi:57409), C20H31O3, charge -1, SMILES CCCCC[C@H](O)/C=C/C=C\C/C=C\C/C=C\CCCC(=O)[O-]
- 2-[(15S)-hydroxy-(5Z,8Z,11Z,13E)-eicosatetraenoyl]-sn-glycero-3-phosphocholine (MNXM745323; chebi:137584), C28H50NO8P, charge 0, SMILES CCCCC[C@H](O)/C=C/C=C\C/C=C\C/C=C\CCCC(=O)O[C@H](CO)COP(=O)([O-])OCC[N+](C)(C)C
- H2O (WATER; mnx:WATER), H2O, charge 0, SMILES [H]O[H]

The same reaction in each source database:
- Rhea 53700: 2-[(15S)-hydroxy-(5Z,8Z,11Z,13E)-eicosatetraenoyl]-sn-glycero-3-phosphocholine + H2O = (15S)-hydroxy-(5Z,8Z,11Z,13E)-eicosatetraenoate + sn-glycerol 3-phosphocholine + H(+)
